MNXR160255: Phosphatidate phosphatase (16:1(9Z)/14:0)

Reaction: 1,2-Diacyl-sn-glycerol(16:1(9Z)/14:0) (MNXM1091519) + phosphate (MNXM9) = 1-9-hexadecenoyl-2-tetradecanoyl-sn-glycerol-3-phosphate (MNXM1093533) + H2O (WATER)
Not balanced or not checked.
Compounds:
- 1,2-Diacyl-sn-glycerol(16:1(9Z)/14:0) (MNXM1091519; biggM:12dgr1619Z140)
- phosphate (MNXM9; chebi:43474), HO4P, charge -2, SMILES [H]OP(=O)([O-])[O-]
- 1-9-hexadecenoyl-2-tetradecanoyl-sn-glycerol-3-phosphate (MNXM1093533; biggM:pa1619Z140)
- H2O (WATER; mnx:WATER), H2O, charge 0, SMILES [H]O[H]

The same reaction in each source database:
- BiGG PAPA_HDE_MYRS_c (Phosphatidate phosphatase (16:1(9Z)/14:0)): Phosphate + 1,2-Diacyl-sn-glycerol(16:1(9Z)/14:0) = H2O H2O + 1-9-hexadecenoyl-2-tetradecanoyl-sn-glycerol-3-phosphate
